Regulon: glnR regulon
Organism: Bacillus subtilis 168
Source: SubtiWiki
transcription repressor (MerR family)
Regulator gene: transcriptional regulator (nitrogen metabolism)
Function: regulation of glutamine synthesis
Locus: BSU_17450

Repressed targets (7):
Operon glnR-glnA
  - glnR (BSU_17450), transcription repressor (MerR family)
  - glnA (BSU_17460), glutamine synthetase, trigger enzyme
- alsT (BSU_18120), putative glutamine transporter
Operon ureA-ureB-ureC
  - ureA (BSU_36660), urease (gamma subunit)
  - ureB (BSU_36650), urease (beta subunit)
  - ureC (BSU_36640), urease (alpha subunit)
- tnrA (BSU_13310), transcription activator/ repressor (MerR family)
